A KEGG ortholog group

Functional classification:
- KEGG Orthology (KO) > Not Included in Pathway or Brite > Unclassified: metabolism > Enzymes with EC numbers
- Enzymes > 3. Hydrolases > 3.2  Glycosylases > 3.2.1  Glycosidases, i.e. enzymes that hydrolyse O- and S-glycosyl compounds > 3.2.1.73  this ortholog

This ortholog is licheninase.
KEGG ortholog K25108
EC: 3.2.1.73

Genes in model organisms:
- Oryza sativa japonica (Japanese rice): 4326054, 4338611

Cross-references:
- GO: 0042972
- CAZy: GH17

References:
- Fincher GB et al. Primary structure of the (1-->3,1-->4)-beta-D-glucan 4-glucohydrolase from barley aleurone. Proc Natl Acad Sci U S A 83:2081-5 (1986) PMID:16593676
